KIFC1
Type: protein
Organism: Homo sapiens
Identifier: Q9BW19
Protein name: Kinesin-like protein KIFC1

Curated causal relations that act on it:
- ATM (Serine-protein kinase ATM) stabilizes KIFC1 by phosphorylation at Ser26 (RPLIKAPsQLPLSGS).
  Evidence (PMID 33397932; Homo sapiens, MDA-MB-231 cell): ATM and ATR kinases phosphorylate KIFC1-S26 during DNA-damage conditions.KIFC1 was stabilized upon phosphorylation and thus promoted centrosome clustering, CIN, and tumor recurrence both in vivo and in vitro.
- ATR (Serine/threonine-protein kinase ATR) stabilizes KIFC1 by phosphorylation at Ser26 (RPLIKAPsQLPLSGS).
  Evidence (PMID 33397932; Homo sapiens, MDA-MB-231 cell): ATM and ATR kinases phosphorylate KIFC1-S26 during DNA-damage conditions.KIFC1 was stabilized upon phosphorylation and thus promoted centrosome clustering, CIN, and tumor recurrence both in vivo and in vitro.
- CDK1 (Cyclin-dependent kinase 1) stabilizes KIFC1 by phosphorylation at Ser6 (sPLLEVKG).
  Evidence (PMID 24510915; in vitro): We confirmed that CDK1 phosphorylates Ser6 (Supplementary Fig S5B) and demonstrated that KIFC1 displays CDK1-mediated resistance to ubiquitination by the APC/C (Fig S5C).
- CyclinB/CDK1 (complex: CDK1, CCNB1) stabilizes KIFC1 by phosphorylation at Ser6 (sPLLEVKG).
  Evidence (PMID 24510915; in vitro): Tryptic digests of KIFC1 treated with CDK1/CYCLIN B were analyzed by LC-MS/MS revealing phosphorylation at Ser6 (Supplementary Fig S5B). These data indicate that phosphorylation by CDK1/CYLCIN B contributes to KIFC1 stability by protecting KIFC1 from APC/C-mediated ubiquitination and subsequent proteasomal degradation.
- APC-c (complex: CDC27, CDC16, CDC26, ANAPC13, ANAPC1, ANAPC11, CDC23, ANAPC7, ANAPC5, ANAPC4, ANAPC2, ANAPC10) destabilizes KIFC1 by ubiquitination.
  Evidence (PMID 24510915; in vitro): Biochemical studies on the kinesins confirmed KIFC1, KIF18A, KIF2C, and KIF4A as APC/C substrates. Furthermore, we showed that the APC/CCDH1-dependent degradation of KIFC1 regulates the bipolar spindle formation and proper cell division. Our in vitro degradation assays showed a time-dependent degradation for four of the five potential substrates tested: KIF18A, KIF2C, KIFC1 and KIF4A were readily degraded in vitro, however remained stable in the presence of either APC/C inhibitor (Fig(Fig4A4A and Supplementary Fig S3A).